Organism: Homo sapiens
Source: CollecTRI2
Regulator class: candidate transcription cofactor
Content: signed links from curated resources and from text mining of abstracts (ExTRI2); counts in brackets are statements of an increase or a decrease

Activated targets (26):
- RNF123 (ring finger protein 123): ExTRI2; PMID 19001362
- HMGB1 (high mobility group box 1): ExTRI2 (2 up, 0 down); PMID 34997217
- CD274 (CD274 molecule): ExTRI2 (2 up, 0 down); PMID 37670038, 37024504
- SNAI1 (snail family transcriptional repressor 1): ExTRI2 (2 up, 0 down); PMID 37199836
- AURKA (aurora kinase A): ExTRI2; PMID 29449607, 33530560
- GATA2 (GATA binding protein 2): ExTRI2; PMID 35087776
- CTNNB1 (catenin beta 1): ExTRI2; PMID 29501527, 33314748
- CDH1 (cadherin 1): ExTRI2; PMID 35152855
- IFNB1 (interferon beta 1): ExTRI2; PMID 37410794
- MDK (midkine): ExTRI2; PMID 34759262
- CCL5 (C-C motif chemokine ligand 5): ExTRI2; PMID 37410794
- MDM2 (MDM2 proto-oncogene): ExTRI2 (2 up, 0 down); PMID 27351221, 29449607, 35932436
- FASN (fatty acid synthase): ExTRI2; PMID 29449607, 33530560
- ATP2A2 (ATPase sarcoplasmic/endoplasmic reticulum Ca2+ transporting 2): ExTRI2; PMID 37100191
- MFN2 (mitofusin 2): ExTRI2; PMID 37100191
- ITCH (itchy E3 ubiquitin protein ligase): ExTRI2; PMID 19001362
- MAPT (microtubule associated protein tau): ExTRI2; PMID 27878758
- LDLR (low density lipoprotein receptor): ExTRI2; PMID 26666640
- ASAH1 (N-acylsphingosine amidohydrolase 1): ExTRI2 (2 up, 0 down); PMID 25888580
- MMP2 (matrix metallopeptidase 2): ExTRI2; PMID 25687182
- CCND1 (cyclin D1): ExTRI2 (3 up, 2 down); PMID 26033248, 33314748, 29449607, 26643174, 19917254, 35932436, 27681596
- BMI1 (BMI1 proto-oncogene, polycomb ring finger): ExTRI2; PMID 30918246
- HSD11B1 (hydroxysteroid 11-beta dehydrogenase 1): ExTRI2; PMID 22447855
- SKP2 (S-phase kinase associated protein 2): ExTRI2; PMID 34425107
- RIPK1 (receptor interacting serine/threonine kinase 1): ExTRI2; PMID 22659130
- AR (androgen receptor): ExTRI2 (2 up, 0 down); PMID 24056413

Repressed targets (23):
- IL22 (interleukin 22): ExTRI2; PMID 37192862
- IFNG (interferon gamma): ExTRI2; PMID 37192862
- CCL4 (C-C motif chemokine ligand 4): ExTRI2; PMID 29138532
- NPPA (natriuretic peptide A): ExTRI2; PMID 37100191
- CFLAR (CASP8 and FADD like apoptosis regulator): ExTRI2 (1 up, 2 down); PMID 30066934, 19001362
- BMAL1 (basic helix-loop-helix ARNT like 1): ExTRI2; PMID 25238854
- TWIST1 (twist family bHLH transcription factor 1): ExTRI2 (3 up, 1 down); PMID 30918246, 34782718
- TP53 (tumor protein p53): ExTRI2; PMID 27610035, 27351221, 37024504
- USP22 (ubiquitin specific peptidase 22): ExTRI2; PMID 26431380
- NPPB (natriuretic peptide B): ExTRI2; PMID 37100191
- CXCL8 (C-X-C motif chemokine ligand 8): ExTRI2 (1 up, 1 down); PMID 29138532, 21480224
- IL6 (interleukin 6): ExTRI2 (1 up, 2 down); PMID 37410794, 24005904, 29138532
- TNF (tumor necrosis factor): ExTRI2 (1 up, 1 down); PMID 29138532, 27063215
- ERBB2 (erb-b2 receptor tyrosine kinase 2): ExTRI2 (1 up, 1 down); PMID 32327714
- NHERF4 (NHERF family PDZ scaffold protein 4): ExTRI2; PMID 26756164
- SERPINE1 (serpin family E member 1): ExTRI2; PMID 24005904
- TRPV6 (transient receptor potential cation channel subfamily V member 6): ExTRI2; PMID 26756164
- ARID2 (AT-rich interaction domain 2): ExTRI2 (0 up, 4 down); PMID 36567903
- FABP4 (fatty acid binding protein 4): ExTRI2 (0 up, 2 down); PMID 24005904
- BCL6 (BCL6 transcription repressor): ExTRI2 (1 up, 1 down); PMID 30998141
- SAA3P (serum amyloid A3, pseudogene): ExTRI2; PMID 24005904
- CLOCK (clock circadian regulator): ExTRI2 (1 up, 1 down); PMID 25238854
- POU2F2 (POU class 2 homeobox 2): ExTRI2; PMID 29138532

Targets with no sign in the literature, given a positive sign by the database's default rules (17):
- PPARGC1A (PPARG coactivator 1 alpha): ExTRI2; PMID 29501527
- CCNA1 (cyclin A1): ExTRI2; PMID 35932436
- CDKN1A (cyclin dependent kinase inhibitor 1A): ExTRI2; PMID 12566314
- MTOR (mechanistic target of rapamycin kinase): ExTRI2; PMID 29501527
- KCNQ1 (potassium voltage-gated channel subfamily Q member 1): ExTRI2; PMID 22024150
- NFIL3 (nuclear factor, interleukin 3 regulated): ExTRI2; PMID 29501527
- GRIA1 (glutamate ionotropic receptor AMPA type subunit 1): ExTRI2; PMID 29501527
- DPP4 (dipeptidyl peptidase 4): ExTRI2; PMID 34765291
- KMT2A (lysine methyltransferase 2A): ExTRI2; PMID 30899083
- SMAD7 (SMAD family member 7): ExTRI2; PMID 35332268
- BAX (BCL2 associated X, apoptosis regulator): ExTRI2; PMID 36361894
- FABP1 (fatty acid binding protein 1): ExTRI2; PMID 34765291
- EGF (epidermal growth factor): ExTRI2; PMID 33530560
- STK4 (serine/threonine kinase 4): ExTRI2; PMID 34765291
- DCTN6 (dynactin subunit 6): ExTRI2; PMID 12566314, 34425107
- EGFR (epidermal growth factor receptor): ExTRI2; PMID 34765291, 35932436
- SERPINC1 (serpin family C member 1): ExTRI2; PMID 34324733

Regulator: USP2 (ubiquitin specific peptidase 2)
